Text mining of the figure suggests these Homo sapiens genes: SHH, SMO, IRS1

Caption: Proposed model for how Shh signaling pathway negatively regulates its mitogenic potential through β-arrestin 1. Activation of Shh signaling leads to cell cycle progression via the upregulation/activation of Gli, N-Myc and IRS1. Shh also activates a negative feedback loop through its induction and phosphorylation of βArr1, mediating its nuclear translocation, where it enhances p27 transcription in complex with CREB and p300. This sets the stage for accumulation of p27 to ultimately drive CGNP cell cycle exit.
Paper: β-Arrestin-1 links mitogenic sonic hedgehog signaling to the cell cycle exit machinery in neural precursors. Susana R Parathath, et al. Cell Cycle. 2010 Oct 1;9(19):4013-4024. PMC3047755, F7
Pathway figure: Proposed model for how Shh signaling pathway negatively regulates its mitogenic potential through Beta-arrestin 1
